Pathway: polypeptide chain elongation
Organism: Clavibacter michiganensis subsp. michiganensis (strain NCPPB 382)

Class: Protein biosynthesis

Member: Elongation factor P, gene efp (CMM_1793), UniProt A5CRY6
  Location: Cytoplasm
  Function: Involved in peptide bond synthesis. Stimulates efficient translation and peptide-bond synthesis on native or reconstituted 70S ribosomes in vitro. Probably functions indirectly by altering the affinity of the ribosome for aminoacyl-tRNA, thus increasing their reactivity as acceptors for peptidyl transferase.
  Evidence for the pathway: by sequence model
